MNXR184936: noroxomaritidine synthase

Reaction: (10bR,4aS)-noroxomaritidine (MNXM162595) + Flavin (MNXM729101) + 2 H2O (WATER) = 4'-O-methylnorbelladine (MNXM4996) + Reduced flavin (MNXM728242) + O2 (MNXM735438)
Not balanced or not checked.
Compounds:
- (10bR,4aS)-noroxomaritidine (MNXM162595; chebi:133995), C16H18NO3, charge 1, SMILES COC1=C(O)C=C2C[NH+]3CC[C@@]4(C=CC(=O)C[C@H]34)C2=C1
- Flavin (MNXM729101; seedM:cpd11630), C12H9N4O2*, charge 0, SMILES [*]N1C2=CC(C)=C(C)C=C2N=C2C(=O)NC(=O)N=C21
- H2O (WATER; mnx:WATER), H2O, charge 0, SMILES [H]O[H]
- 4'-O-methylnorbelladine (MNXM4996; chebi:133993), C16H20NO3, charge 1, SMILES COC1=C(O)C=C(C[NH2+]CCC2=CC=C(O)C=C2)C=C1
- Reduced flavin (MNXM728242; seedM:cpd21035), C12H11N4O2*, charge 0, SMILES [*]N1C2=CC(C)=C(C)C=C2NC2C(=O)NC(=O)N=C21
- O2 (MNXM735438; chebi:15379), O2, charge 0, SMILES O=O
EC numbers: 1.14.19.50 (noroxomaritidine synthase)

The same reaction in each source database:
- ModelSEED rxn43050: O2 + 4'-O-Methylnorbelladine + Reduced flavin = 2 H2O + H+ + Flavin + (4aS,10bR)-noroxomaritidine
